6-aminobenzene-1,2,4-triol (cpd48063) in ModelSEED biochemistry

formula C6H7NO3, charge 0, mass 141.126; SMILES Nc1cc(O)cc(O)c1O; InChIKey NJEFJNNVVQVGMX-UHFFFAOYSA-N

MetaCyc CPD-25900

Formed in:
- NADPH + O2 + H+ + 5-aminobenzene-1,3-diol => H2O + NADP + 6-aminobenzene-1,2,4-triol (rxn57887)
Consumed in:
- O2 + H+ + 2 Reduced-ferredoxins + 6-aminobenzene-1,2,4-triol <=> 2 H2O + 2 Oxidized-ferredoxins + 2-amino-6-hydroxy-1,4-benzoquinone (rxn60455)